farnesylcysteine salvage pathway

Organism: Arabidopsis thaliana
Source: AraCyc PMN 17

Steps:
1. S-(2E,6E)-farnesyl-L-cysteine + dioxygen + H2O => (2E,6E)-farnesal + L-cysteine + hydrogen peroxide (EC 1.8.3.5, 1.8.3.6; RXN-11623)
   enzyme: farnesylcysteine lyase, encoded by FCLY (AT5G63910); evidence: PMID 17425716, 9287348, 19969520. Note: Farnesylcysteine lyase (FCLY) can act to begin the recycling of S-(2E,6E)-farnesyl-L-cysteine (FC) residues that have been cleaved off the C-terminal end of prenylated proteins when they are degraded. Two fcly mutants have reduced levels of FC lyase activity.These mutants also have increased sensitivity to ABA suggesting that elevated levels of FC in these mutants might be serving as competitive inhibitors of the prenylcysteine methyltransferases that normally down-regulate ABA signaling [PMID 17425716]. In addition to characterizing mutants, experiments were performed using Arabidopsis membranes. These revealed the presence of a protein with FC lyase activity with an apparent specific activity of 156 +/- 11 pmol min -1 mg -1 [PMID 17425716]. This activity could be detected in cultured cells, seedlings, flowers, stems, and roots [PMID 17425716]. Competition assays using membrane fractions and all-trans-geranylgeranylcysteine (GGC) or geranylcysteine demonstrated a strong preference for S-(2E,6E)-farnesyl-L-cysteine [PMID 17425716]. This contrasts with a purified prenylcysteine lyase identified from bovine serum that has similar activity using both FC and GGC [PMID 9287348]. In addition, the Arabidopsis FC lyase found in membrane fractions acts on N-acetyl-farnesylcysteine, a model substrate that mimics the farnesylated C-terminal residue on a protein. This activity suggests that the enzyme may be able to de-farnesylate the farnesylated cysteine residues that are part of prenylated proteins. [PMID 17425716]. However, because all of these experiments were done using unpurified Arabidopsis membranes, these enzymatic activities and characteristics could not be conclusively linked to the FCLY encoded by the Arabidopsis gene AT5G63910. Therefore, further work was done using FCLY expresessed in Sf9 cells. This protein was N-glycoslyated when translated in the presence of microsomal membrane fractions in vitro which can explain the discrepancy between the predicted molecular weight and the weight calculated based on migration of the purified enzyme on an SDS-PAGE gel [PMID 19969520]. The recombinant protein showed direct activity on FC in vitro and also showed inhibition by N-acetyl-farnesylcysteine and farnesyl homocysteine. Again, all-trans-geranylgeranylcysteine had no effect on the activity of FC lyase suggesting that this is not a substrate of the enzyme in planta [PMID 19969520]. This enzyme is likely to be present in vacuolar membranes based on proteomic experiments [PMID 15539469, 17151019] and the identification of two potential vacuolar sorting signals [PMID 19969520].
2. (2E,6E)-farnesal + NADPH + H+ <=> (2E,6E)-farnesol + NADP+ (EC 1.1.1.216; FARNESOL-DEHYDROGENASE-RXN)
   no enzyme is linked to this step in the database
3. CTP + (2E,6E)-farnesol => CDP + (2E,6E)-farnesyl phosphate + H+ (EC 2.7.1.216; RXN-11625)
   enzyme: farnesol kinase, encoded by AT5G58560; evidence: PMID 21395888, 17425716. Note: FOLK is a farnesol kinase that can also act on geraniol and geranylgeraniol [PMID 21395888]. This enzyme might play a role in protecting Arabidopsis cells from a toxic build-up of several intermediates produced during the removal and recycling of farnesylated compounds from farnesylated proteins [PMID 17425716]. Experiments performed using membranes from Arabidopsis demonstrate that the enzyme responsible for producing (2E,6E)-farnesyl phosphate (FP) can accept ATP, CTP, GTP, or UTP. FOLK appears to be the sole enzyme responsible for this activity in Arabidopsis thaliana because folk mutants that do not express the gene have no measurable farnesol kinase activity [PMID 21395888]. Expression of this enzyme in yeast also led to the production of FP, however, the nucleotide preference of the enzyme could not be determined in that experimental system. There was no indication that FOLK phosphorylated FP to produce (2E,6E)-farnesyl phosphate in yeast. These results, in combination with the work done using Arabidopsis membrane fractions, indicate that a separate CTP-dependent enzyme likely acts as the FP kinase in Arabidopsis thaliana [PMID 21395888]. Interestingly, the phenotype of folk mutants reveals that they may play a role in abscisic acid signaling and carpel formation in Arabidopsis thaliana [PMID 21395888].
4. (2E,6E)-farnesyl phosphate + CTP => (2E,6E)-farnesyl pyrophosphate + CDP (EC 2.7.4.32; RXN-11626)
   no enzyme is linked to this step in the database

Genes (3): FCLY, FOLK, AT3G03350

Identifier: PWY-6577
Pathway class: All-Trans-Farnesyl-PP-Biosynthesis; Detoxification
References: PMID 9299388, 9606952, 8811180, 17425716, 10557276, 19969520, 10938345, 1917931

Summary:
Supporting evidence for this pathway in Arabidopsis thaliana col: This pathway is on the list of Accept-If-Predicted Pathways (AIPP) generated for the COMET project, which includes pathways that are present widely throughout the plant kingdom. The AIPP list contains pathways that are automatically accepted if they are predicted for any plant species database. However, AIPP pathways are not automatically imported into databases if they are not predicted by the Pathologic program. Summary from MetaCyc: Protein prenylation is an important regulatory modification that can often affect the ability of proteins to interact with membranes or other proteins. Through a series of successive reactions, prenylated proteins typically end up with a C-terminal cysteine residue bearing a farnesylcysteine or geranylgeranylcysteine methyl ester. Therefore, during the process of prenylated protein degradation, S-(2E,6E)-farnesyl-L-cysteine or S-geranylgeranyl-L-cysteine are typically released [PMID 17425716, 19969520]. The pathway depicted here shows a way that these isoprenylcysteine compounds can be recycled for further use in the cell while preventing the accumulation of potentially dangerous substances. For instance, free S-(2E,6E)-farnesyl-L-cysteine can cause problems for cells by acting as a competitive inhibitor of regulatory isoprenylcysteine methyltransferases (ICMTs) that modify prenylated proteins [PMID 19969520]. And, (2E,6E)-farnesol can be toxic at high levels [PMID 10938345]. Meanwhile, (2E,6E)-farnesyl pyrophosphate is an important compound used for protein prenylation, sterol biosynthesis, and sesquiterpene biosynthesis [PMID 10557276]. Although this pathway has been hypothesized to occur in Arabidopsis thaliana and other important enzymatic activities associated with the pathway have been detected in Nicotiana tabacum and Ipomoea batatas, there is no direct evidence for all of the enzymes present in the pathway in any one species. It is also unclear what other species this pathway is likely to exist in. Given the widespread occurence of prenylated proteins and biosynthetic pathways that utilize (2E,6E)-farnesyl pyrophosphate in the plant kingdom, numerous plant species may use this pathway. However, there are alternative mechanisms for metabolizing S-(2E,6E)-farnesyl-L-cysteine and farnesylcysteine methyl esters that depend on the activity of flavin-dependent monooxygenases or cysteine Β-lyases shown to exist in pigs and rats [PMID 8199308, 2318851] which may also exist in some plants. Yeast also certainly generate farnesylated proteins [PMID 1917931], but the fate of S-(2E,6E)-farnesyl-L-cysteine and farnesylcysteine methyl esters in fungi is unknown. Currently, there is no evidence for the existence of this pathway in prokaryotes. Interestingly, blocks in early steps in this pathway can affect biological processes that depend on protein prenylation. For instance, abscisic acid (ABA)-mediated signaling in Arabidopsis thaliana involves the targeted methylation of the farnesylcysteine residue on prenylated proteins via isoprenylcysteine methyltransferases (ICMTs). Normal ABA signaling is disrupted when mutants with lowered farnesylcysteine lyase activity have elevated levels of free S-(2E,6E)-farnesyl-L-cysteine that acts as a competitive inhibitor of ICMTs [PMID 17425716, 19969520].
